Activation, SCD-1
Key event 258, AOP-Wiki

Level of organisation: Molecular
Cell type: hepatocyte
Component: process gene expression (GO:0010467), object acyl-CoA desaturase (PR:000014497), action increased
Upstream events: Activation, LXR
Downstream events: Synthesis, De Novo Fatty Acid (FA)

Part of:
- LXR activation leading to hepatic steatosis (AOP 34, as key event)

How it works:
In addition to the FAS gene induction LXR activation leads to the direct induction of the stearoyl-CoA desaturase 1 (SCD1) in SREBP-1c-deficient mice [1], [2], [3]. The role of SCD-1 could be crucial for the lipogenic activity of LXRs as there are data supporting that SCD-1 deficient mice are completely protected against hypertriglyceridemia and TG accumulation in liver is decreased after treatment with T0901317 [4].

References:
- ↑ Oisterveer et al. 2010
- ↑ Liang et al. 2002
- ↑ Schultz et al. 2000
- ↑ Chu et al. 2006